Pathway figure: Transcriptomic profile induced in bone marrow mesenchymal stromal cells after interaction with multiple myeloma cells: implications in myeloma progression and myeloma bone disease
Paper: Transcriptomic profile induced in bone marrow mesenchymal stromal cells after interaction with multiple myeloma cells: implications in myeloma progression and myeloma bone disease. Antonio Garcia-Gomez, et al. Oncotarget. 2014 Sep;5(18):8284-8305. PMC4226683, F6A
Automatic matches of the figure's words to Homo sapiens gene names (unchecked): CXCL2, CXCL3, CXCL6, CXCL5, CXCR1, CXCL1, CXCR2, CCL20, MMP9, ACKR1, MMP10, MMP3, MMP1, CXCL8, TSC22D1, CCL2, IL6, WNT5A, IL23A

Caption: A, Predicted network when entering CXCL1, CXCL5 and CXCL6 genes from List I into the GeneMANIA and Cytoscape plugin allowing physical, signaling pathway and co-expression interactions. Node shape is hexagonal for the three query genes and circular for the rest of the predicted nodes of the network, whereas node color is proportional to its average fold change (FC) after co-culture with the MM.1S cell line (brighter red: higher FC after co-culture with respect to monoculture; white: absent in List I). Size of the nodes is indicative of its significance in the predicted network as determined by type and number of interactions. Physical interactions are depicted in blue, signaling pathway interactions in green and co-expression interactions in light gray; the strength of these interactions being indicated by line width. B, Schematic representation of Wnt canonical and non-canonical signaling, modified from www.Wikipathways.org. Upregulated genes on Lists I and II are shown in red, whereas downregulated genes on Lists I and II are coloured in green.
